Pentanones
Homo sapiens, Comparative Toxicogenomics Database, MeSH D010422

Interactions in context:
- [AKR1B1 protein results in increased reduction of 2,3-pentanedione] which results in increased chemical synthesis of Pentanones (PMID 23295224)
- [AKR1B10 protein results in increased reduction of 2,3-pentanedione] which results in increased chemical synthesis of Pentanones (PMID 23295224)
